PHC3 (polyhomeotic homolog 3 (Drosophila))
Signalling relations curated in SPIKE. Organism: Homo sapiens.

- Upstream: ATM regulates (effect not stated) PHC3 by phosphorylation [Matsuoka 2007, PMID 17525332]
- Interacts with: CCNK (IP) [PMID 16713569]; PELI2 (IP) [PMID 16713569]